MetaCyc pathway class: Vitamin A Biosynthesis

ModelSEED biochemistry holds 44 reactions in this class.

Broader classes: Vitamin Biosynthesis; Cofactor, Prosthetic Group, Electron Carrier, and Vitamin Biosynthesis

Narrower classes: Visual Cycles

Pathways whose reactions all fall in this class (7):
- 11-cis-3-hydroxyretinal biosynthesis (10 reactions)
- retinoate biosynthesis I (4 reactions)
- retinoate biosynthesis II (3 reactions)
- retinol biosynthesis (9 reactions)
- the visual cycle (insects) (10 reactions)
- the visual cycle I (vertebrates) (13 reactions)
- the visual cycle II (molluscs) (4 reactions)